SYP, synaptophysin (Macaca mulatta)
===================================

Lipid-related gene in the LIPID MAPS Proteome Database (LMP014953). Gene ID 715739. UniProt F6VGB3.

Alternate names: synaptophysin;
Map Location: chromosome:X
GO function: cholesterol binding (IEA); transporter activity (IEA)
GO process: cellular response to organic substance (IEA); regulation of long-term neuronal synaptic plasticity (IEA); regulation of short-term neuronal synaptic plasticity (IEA)
GO component: excitatory synapse (IEA); integral component of membrane (IEA); neuron projection terminus (IEA); presynaptic active zone (IEA); presynaptic membrane (IEA); synaptic vesicle membrane (IEA)
Domains: Marvel domain; Synaptophysin; Synaptophysin/synaptoporin